Organism: Aspergillus terreus NIH2624
Core enzymes: NRPS-like

Genes, in cluster order
- atrA (ATEG_03090; EAU36364.1): NRPS-like enzyme AtrA

References: PMID 29305695, doi:10.1007/s00253-017-8719-1

The cluster makes atromentin (FunBGCs FBGC00600).